Kif3-cadherin-catenin complex
Organism: Mus musculus
Source: CORUM 5.0

Subunits:
- Cdh2
- Ctnnb1
- Ctnnd1
- Kif3b
- Kifap3